AraQ regulon
Bifidobacterium gallicum DSM 20093, RegPrecise 3

Biological process: Central carbohydrate metabolism; Arabinose utilization; Arabinose oligosaccharide utilization
Regulator family: LacI
Regulator locus tag: BIFGAL_00652
Regulog: AraQ - Bifidobacteriaceae
Regulator type: Transcription factor
Size: 5 genes in 3 operons
Method: comparative genomics reconstruction; positions are relative to the first gene's start codon

Regulated operons:
Operon pyk
  Site: CTATGTTAACGCTAACAACA at -125 (score 5.5)
  pyk (BIFGAL_00353): Pyruvate kinase (EC 2.7.1.40)
Operon araB-araD-araA
  Site: AAATGTTAGCGCTAACATAC at -2 (score 5.7)
  araB (BIFGAL_00651): Ribulokinase (EC 2.7.1.16)
  araD (BIFGAL_00650): L-ribulose-5-phosphate 4-epimerase (EC 5.1.3.4)
  araA (BIFGAL_00649): L-arabinose isomerase (EC 5.3.1.4)
Operon eno
  Site: ACATGTGAACACTCACTGCA at -104 (score 4.5)
  eno (BIFGAL_01223): Enolase (EC 4.2.1.11)
